cspE
Escherichia coli K-12 MG1655, RegulonDB 14.5

Location: 657292-657501, forward strand
Promoter sequences: the transcription start is the capital letter

Genes in order:
1. cspE (b0623): transcription antiterminator and regulator of RNA stability CspE

Transcription units:
- cspE, from promoter cspEp2 (sigma70), start -42 from cspE, sequence tatcactttttagtaaagttacactggacaaagcgtaccacaattggtgtactggtaaccGacacagcatttgtgtctatt; activated by CRP-cyclic-AMP. Strong evidence, PMID 18177308, 31540875, 16547039.
- cspE, from promoter cspEp1 (sigma70), start -145 from cspE, sequence gtactttgcctggatgcgctttcagttttgagacaaatgaagttttagtaacttctttaaAatcaatagctaaaataagta; repressed by DinJ-YafQ. Strong evidence, PMID 18177308, 31540875.
